Pathway figure: Synergy between cytoskeletal tension (YAP/TAZ) and the BMP‐2‐Smad pathway
Paper: BMP‐2 Signaling and Mechanotransduction Synergize to Drive Osteogenic Differentiation via YAP/TAZ. Qiang Wei, et al. Adv Sci (Weinh). 2020 Aug;7(15):1902931. PMC7404154, F6
Possible Homo sapiens genes, matched automatically to the figure's text: PMP2, BMP2, SMAD1, SMAD2, SMAD5, SMAD6, SMAD9, SMAD3, SMAD4, SMAD7, SMN1

Caption: Synergy between cytoskeletal tension (YAP/TAZ) and the BMP‐2‐Smad pathway. Left: No activated Smad signaling or osteogenic differentiation is observed in the absence of BMP‐2, even in the presence of stiff matrix. Right: The initiation of BMP‐2‐induced Smad signaling is independent of cytoskeletal tension. Smad1/5/8 can be phosphorylated and form heteromeric complexes that translocate into the nucleus and bind to target genes. However, osteogenic gene activation requires cytoskeletal tension‐induced nuclear accumulation of YAP/TAZ. Thus, BMP‐2 signaling responds to mechanical cues by sensing nucleocytoplasmic shuttling of YAP/TAZ.
